iCstr1115FB23 (BioModels MODEL2304270002): Benzoate degradation
Organism: Corynebacterium striatum
4 reactions and 5 genes.

reaction | equation | compartment | EC | gene rule | PMID
3-oxoadipyl-CoA thiolase | CoA + 3-Oxoadipyl-CoA => Acetyl-CoA + Succinyl-CoA | default | 2.3.1.16, 2.3.1.174 | I6I72_RS07995 | -
Acetyl-CoA C-acetyltransferase | 2 Acetyl-CoA <=> Acetoacetyl-CoA + CoA | default | 2.3.1.9 | I6I72_RS07995 or I6I72_RS02460 or I6I72_RS03815 | -
3-hydroxyacyl-CoA dehydratase (3-hydroxybutanoyl-CoA) | (S)-3-Hydroxybutanoyl-CoA <=> Crotonoyl-CoA + H2O | default | 4.2.1.150, 4.2.1.17, 4.2.1.55 | I6I72_RS08000 or I6I72_RS02450 | -
4-hydroxy-2-oxopentanoate aldolase | 4-Hydroxy-2-oxopentanoate => Acetaldehyde + Pyruvate | default | 4.1.2.n4, 4.1.3.39 | - | -

Genes: I6I72_RS07995, I6I72_RS02460, I6I72_RS03815, I6I72_RS08000, I6I72_RS02450